rose anthocyanin biosynthesis I (via cyanidin 5-O-β-D-glucoside)

Organisms with evidence: Arabidopsis thaliana, Rosa hybrid cultivar
Source: PlantCyc 17.0

Identifier: PWY-5160
Pathway class: Glycosylation; Anthocyanin Biosynthesis
Part of: superpathway of anthocyanin biosynthesis (from cyanidin and cyanidin 3-O-glucoside)
Expected taxonomic range: Rosaceae
References: PMID 11960739, 15944692

Summary:
General background: The common anthocyanins found in roses are based on the simple structure of cyanidin 3,5-diglucoside. This anthocyanin is obviously potent enough to provide the wide spectrum of colors found in roses. Like the anthocyanidin 3-glucoside in other plants (compare anthocyanin biosynthesis, anthocyanin biosynthesis (delphinidin 3-O-glucoside)) the anthocyanidin 3,5-diglucoside constitutes the first stable anthocyanin in roses and contributes to its solubility in the vacuole [PMID 11960739]. The pathway described here is unique to the rose family. About the pathway: The formation of cyanidin 3,5-diglucoside in roses is catalyzed by a distinctive enzyme that is able to glucosylate both the flavonoid A-ring 5-O-position and the 3-O-position of the flavonoid C-ring. In contrast to the two single glucosyltransferases involved in the generation of anthocyanin 3,5-diglucoside in other plants this enzyme possesses both catalytic activities and also changes the order of glucosylation [PMID 15944692]. The first intermediate in this pathway is the unstable anthocyanidin-5-O-glucoside which is subsequently further glucosylated to form the stable cyanidin 3,5-diglucoside. So far the enzyme catalyzing this reaction sequence has not been found in other plants and molecular phylogenetic analysis indicates a significant difference to other anthocyanidin 3- and 5-O-glucosylatransferase subfamily members. It has been proposed that the anthocyanidin 5,3-O-glucosyltransferase encoded by the gene GT1 evolved independently of the typical enzymes involved in anthocyanin pigment metabolism [PMID 15944692].

Reaction steps:
1. UDP-α-D-glucose + cyanidin => H+ + cyanidin 5-O-β-D-glucoside + UDP (EC 2.4.1; RXN-8005)
   enzyme: anthocyanidin 5,3-O-glycosyltransferase [Rosa hybrid cultivar], encoded by RhGT1
2. cyanidin 5-O-β-D-glucoside + UDP-α-D-glucose => cyanidin 3,5-di-O-β-D-glucoside + UDP (EC 2.4.1; RXN-8006)
   enzyme: anthocyanidin 5,3-O-glycosyltransferase [Rosa hybrid cultivar], encoded by RhGT1

Genes (1): RhGT1
